5-Oxoavermectin ''2b'' aglycone
KEGG compound C11954

Properties:
Formula: C33H46O9
Exact mass: 586.3142
Mol weight: 586.71

Reactions:
6,8a-Seco-6,8a-deoxy-5-oxoavermectin ''2b'' aglycone + NADPH + Oxygen <=> 5-Oxoavermectin ''2b'' aglycone + NADP+ + H2O (R06468, EC 1.14.-.-)
5-Oxoavermectin ''2b'' aglycone + NADPH + H+ <=> Avermectin B2b aglycone + NADP+ (R06474)

Pathways:
Biosynthesis of 12-, 14- and 16-membered macrolides (map00522)

Classification:
Lipids > PK  Polyketides > PK04 Macrolides and lactone polyketides

Cross-references:
PubChem: 14115
ChEBI: 138812 138813
J-GLOBAL: J2.778.550F
